Organism: Zea mays (Maize)

Member: Indole-3-acetate beta-glucosyltransferase, gene IAGLU, UniProt Q41819, EC 2.4.1.121
  (indol-3-yl)acetate + UDP-alpha-D-glucose = 1-O-(indol-3-ylacetyl)-beta-D-glucose + UDP [RHEA:14921]

Pathway: auxin conjugation (plant hormone metabolism) in Zea mays (Maize).
